CTP biosynthesis via salvage pathway in Staphylococcus saprophyticus subsp. saprophyticus (strain ATCC 15305 / DSM 20229 / NCIMB 8711 / NCTC 7292 / S-41)

Class: Pyrimidine metabolism

Sub-pathway: CTP from cytidine
Step 1 of 3: Uridine kinase, gene udk (SSP1150), UniProt Q49Y49, EC 2.7.1.48
  uridine + ATP = UMP + ADP + H(+) [RHEA:16825]
  cytidine + ATP = CMP + ADP + H(+) [RHEA:24674]
  Location: Cytoplasm
  Evidence for the pathway: by sequence model
